Causal activity model. Organism: Saccharomyces cerevisiae S288C.

1. cyclin-dependent protein serine/threonine kinase regulator activity, enabled by CTK3 [direct assay: PMID 11118453]
   input: CPX-1710 [PMID 11118453]
2. cyclin-dependent protein serine/threonine kinase regulator activity, enabled by CTK2 [direct assay: PMID 11118453]
   input: CPX-1710 [PMID 11118453]

Gene products: CPX-1710, CTK2, CTK3

Model: enabled by CTK3 Scer